A KEGG ortholog group

Pathways:
- Notch signaling pathway (map04330)

Functional classification:
- KEGG Orthology (KO) > Brite Hierarchies > Protein families: genetic information processing > Ubiquitin system
- Enzymes > 2. Transferases > 2.3  Acyltransferases > 2.3.2  Aminoacyltransferases > 2.3.2.27  RING-type E3 ubiquitin transferase
- Ubiquitin system > Ubiquitin ligases (E3) > Single Ring-finger type E3 > Other single Ring-finger type E3

The ortholog described above: deltex
KEGG ortholog K06058
Symbol: DTX
EC: 2.3.2.27

Genes in model organisms:
- Homo sapiens (human): DTX2, DTX3L, DTX1, DTX3, DTX4
- Mus musculus (house mouse): Dtx1, Dtx4, Dtx3l, Dtx2, Dtx3
- Drosophila melanogaster (fruit fly): dx
- Rattus norvegicus (rat): Dtx4, Dtx2, Dtx3l, Dtx3, Dtx1
- Danio rerio (zebrafish): dtx4b, si:dkey-3h3.3, dtx1, dtx3, dtx2, dtx4a

References:
- Matsuno K et al. Human deltex is a conserved regulator of Notch signalling. Nat Genet 19:74-8 (1998) PMID:9590294
- Takeyama K et al. The BAL-binding protein BBAP and related Deltex family members exhibit ubiquitin-protein isopeptide ligase activity. J Biol Chem 278:21930-7 (2003) doi:10.1074/jbc.M301157200
